isodesacetyluvaricin
Mus musculus, Comparative Toxicogenomics Database, MeSH C573518

Interactions in context:
- isodesacetyluvaricin inhibits the reaction [Lipopolysaccharides results in increased expression of PTGS2 mRNA] (PMID 22449077)
- isodesacetyluvaricin inhibits the reaction [Lipopolysaccharides results in increased expression of PTGS2 protein] (PMID 22449077)
